TGFBR2 (Homo sapiens): relations recorded in Comparative Toxicogenomics Database
Gene-to-gene relations here were derived automatically, often by joining two papers through a shared chemical. They need not mean that one gene acts on the other.

TGFBR2 changes the state of IL1B [PMID 36850003]; IL1RN [PMID 36850003].
TGFBR2 controls expression of IGFBP3 [PMID 29108245].
TGFBR2 has its expression controlled by CAV1 [PMID 31381904]; EGF [PMID 24758408]; INS [PMID 28628672].
TGFBR2 is affected by 17beta-estradiol [PMID 24758408]; 2,3,7,8-tetrachlorodibenzodioxine [PMID 21570461, 31887333]; 3-isobutyl-1-methyl-7H-xanthine [PMID 28628672]; 8-Br-cAMP [PMID 22079614]; Aflatoxin B2 alpha [PMID 30157460]; Arsenic [PMID 24675094, 25304211]; Arsenic Trioxide [PMID 12852829, 22521957]; CGP 52608 [PMID 28238834]; Copper [PMID 30911355]; FR900359 [PMID 37730182]; Glucose [PMID 21367880]; Glyphosate [PMID 31295307]; Isoangustone A [PMID 21367880]; N,N,N',N'-tetrakis(2-pyridylmethyl)ethylenediamine [PMID 12756304]; Resveratrol [PMID 20637737, 24145091]; S-(1,2-dichlorovinyl)-L-cysteine [PMID 35811015]; acteoside [PMID 33522686]; aflatoxin B1 [PMID 28943387]; all-trans-retinoic acid [PMID 24374174, 24977338, 33167477]; all-trans-retinol [PMID 17225872]; aluminium oxide [PMID 19464052]; avobenzone [PMID 31016361]; azoxystrobin [PMID 33512557]; benzo[a]pyrene [PMID 20106945, 21632981, 27901495]; benzo[a]pyrene diol epoxide I [PMID 19150397].
TGFBR2 is affected by benzo[e]pyrene [PMID 30157460]; bis(2-ethylhexyl) phthalate [PMID 31163220]; bisphenol A [PMID 28628672, 33376534]; butan-1-ol [PMID 29432896]; cadmium atom [PMID 22562489]; cadmium dichloride [PMID 26472689]; caffeine [PMID 35688186]; calcitriol [PMID 21592394]; carbamazepine [PMID 25979313]; chelator [PMID 30911355]; chloropicrin [PMID 26352163, 28476498]; cobalt dichloride [PMID 19320972]; copper(II) sulfate [PMID 19549813]; cycloheximide [PMID 31381904]; cyclosporin A [PMID 20106945]; deguelin [PMID 33512557]; dexamethasone [PMID 12732289, 12782123, 21041162, 28628672, 34464682]; diazepam [PMID 19114084]; doxorubicin [PMID 29803840]; ethanol [PMID 29432896]; folic acid [PMID 21867686, 25629700]; galangin [PMID 25268046]; glycyrrhizinic acid [PMID 33522686]; hydrogen peroxide [PMID 20044591]; indometacin [PMID 28628672].
TGFBR2 is affected by isobutanol [PMID 29432896]; isotretinoin [PMID 20436886]; ketamine [PMID 28331066]; lead(0) [PMID 31636367]; leflunomide [PMID 28988120]; lipopolysaccharide [PMID 35811015]; lithium chloride [PMID 23527032]; medroxyprogesterone acetate [PMID 20843944]; menadione [PMID 20044591]; methapyrilene [PMID 30157460]; methotrexate [PMID 25339124]; methylarsonous acid [PMID 20886546]; methylmercury chloride [PMID 28001369]; nickel sulfate [PMID 22714537]; osthole [PMID 23603464]; oxalic acid; perfluorooctanoic acid [PMID 26879310]; picoxystrobin [PMID 33512557]; platycodin D [PMID 23603464]; potassium chromate [PMID 22714537]; progesterone [PMID 21795739]; quercetin [PMID 14715546, 15580028]; raloxifene hydrochloride [PMID 14699072]; rotenone [PMID 29955902, 33512557]; silicon dioxide [PMID 34973136].
TGFBR2 is affected by sodium arsenite [PMID 20886546]; testosterone [PMID 21592394]; tolfenamic acid [PMID 31381904]; torcetrapib [PMID 23228038]; trichostatin A [PMID 15647279]; troglitazone [PMID 25572481].
TGFBR2 is in a complex with BRD4; EP300; KAT2B; RORA; TRIM33.